Ecoli-GEM: Cell Envelope Biosynthesis
Organism: Escherichia coli str. K-12 substr. MG1655
138 reactions and 58 genes.

1. 3-oxoacyl-[acyl-carrier-protein] reductase (n-C4:0), EC 1.1.1.100
   Acetoacetyl-ACP + H+ + NADPH <-> (3R)-3-Hydroxyacyl-[acyl-carrier protein] + NADP+  (cytosol)
   Genes: fabG [b1093]

2. 3-hydroxyacyl-[acyl-carrier-protein] dehydratase (n-C4:0), EC 4.2.1.58
   (3R)-3-Hydroxyacyl-[acyl-carrier protein] -> But-2-enoyl-[acyl-carrier protein] + H2O  (cytosol)
   Genes: fabA [b0954] or fabZ [b0180]

3. Enoyl-[acyl-carrier-protein] reductase (NADH) (n-C4:0), EC 2.3.1.-
   But-2-enoyl-[acyl-carrier protein] + H+ + NADH -> Butyryl-ACP (n-C4:0ACP) + NAD+  (cytosol)
   Genes: fabI [b1288]

4. 3-oxoacyl-[acyl-carrier-protein] synthase (n-C6:0), EC 2.3.1.86
   Butyryl-ACP (n-C4:0ACP) + H+ + Malonyl-[acyl-carrier protein] -> 3-Oxohexanoyl-[acyl-carrier protein] + Acyl carrier protein + CO2  (cytosol)
   Genes: fabF [b1095] or fabB [b2323]

5. 3-oxoacyl-[acyl-carrier-protein] reductase (n-C6:0), EC 2.3.1.86, 2.3.1.-, 2.3.1.85, 1.1.1.100
   3-Oxohexanoyl-[acyl-carrier protein] + H+ + NADPH <-> (R)-3-Hydroxyhexanoyl-[acyl-carrier protein] + NADP+  (cytosol)
   Genes: fabG [b1093]

6. 3-hydroxyacyl-[acyl-carrier-protein] dehydratase (n-C6:0), EC 2.3.1.85, 4.2.1.58, 2.3.1.86, 4.2.1.59, 2.3.1.-
   (R)-3-Hydroxyhexanoyl-[acyl-carrier protein] -> H2O + Trans-Hex-2-enoyl-[acyl-carrier protein]  (cytosol)
   Genes: fabA [b0954] or fabZ [b0180]

7. Enoyl-[acyl-carrier-protein] reductase (NADH) (n-C6:0), EC 2.3.1.-
   H+ + NADH + Trans-Hex-2-enoyl-[acyl-carrier protein] -> Hexanoyl-ACP (n-C6:0ACP) + NAD+  (cytosol)
   Genes: fabI [b1288]

8. 3-oxoacyl-[acyl-carrier-protein] synthase (n-C8:0), EC 2.3.1.86
   H+ + Hexanoyl-ACP (n-C6:0ACP) + Malonyl-[acyl-carrier protein] -> 3-Oxooctanoyl-[acyl-carrier protein] + Acyl carrier protein + CO2  (cytosol)
   Genes: fabB [b2323] or fabF [b1095]

9. 3-oxoacyl-[acyl-carrier-protein] reductase (n-C8:0), EC 2.3.1.86, 2.3.1.-, 2.3.1.85, 1.1.1.100
   3-Oxooctanoyl-[acyl-carrier protein] + H+ + NADPH <-> (R)-3-Hydroxyoctanoyl-[acyl-carrier protein] + NADP+  (cytosol)
   Genes: fabG [b1093]

10. 3-hydroxyacyl-[acyl-carrier-protein] dehydratase (n-C8:0), EC 2.3.1.85, 4.2.1.58, 2.3.1.86, 4.2.1.61, 4.2.1.59, 2.3.1.-
   (R)-3-Hydroxyoctanoyl-[acyl-carrier protein] -> H2O + Trans-Oct-2-enoyl-[acyl-carrier protein]  (cytosol)
   Genes: fabA [b0954] or fabZ [b0180]

11. Enoyl-[acyl-carrier-protein] reductase (NADH) (n-C8:0), EC 2.3.1.-
   H+ + NADH + Trans-Oct-2-enoyl-[acyl-carrier protein] -> NAD+ + Octanoyl-ACP (n-C8:0ACP)  (cytosol)
   Genes: fabI [b1288]

12. 3-oxoacyl-[acyl-carrier-protein] synthase (n-C10:0), EC 2.3.1.86
   H+ + Malonyl-[acyl-carrier protein] + Octanoyl-ACP (n-C8:0ACP) -> 3-Oxodecanoyl-[acyl-carrier protein] + Acyl carrier protein + CO2  (cytosol)
   Genes: fabB [b2323] or fabF [b1095]

13. 3-oxoacyl-[acyl-carrier-protein] reductase (n-C10:0), EC 2.3.1.86, 2.3.1.-, 2.3.1.85, 1.1.1.100
   3-Oxodecanoyl-[acyl-carrier protein] + H+ + NADPH <-> (R)-3-Hydroxydecanoyl-[acyl-carrier protein] + NADP+  (cytosol)
   Genes: fabG [b1093]

14. 3-hydroxyacyl-[acyl-carrier-protein] dehydratase (n-C10:0), EC 2.3.1.85, 4.2.1.58, 4.2.1.60, 2.3.1.86, 4.2.1.61, 4.2.1.59, 2.3.1.-
   (R)-3-Hydroxydecanoyl-[acyl-carrier protein] -> H2O + Trans-Dec-2-enoyl-[acyl-carrier protein]  (cytosol)
   Genes: fabA [b0954] or fabZ [b0180]

15. Enoyl-[acyl-carrier-protein] reductase (NADH) (n-C10:0), EC 2.3.1.-
   H+ + NADH + Trans-Dec-2-enoyl-[acyl-carrier protein] -> Decanoyl-ACP (n-C10:0ACP) + NAD+  (cytosol)
   Genes: fabI [b1288]

16. 3-oxoacyl-[acyl-carrier-protein] synthase (n-C12:0), EC 2.3.1.86
   Decanoyl-ACP (n-C10:0ACP) + H+ + Malonyl-[acyl-carrier protein] -> 3-Oxododecanoyl-[acyl-carrier protein] + Acyl carrier protein + CO2  (cytosol)
   Genes: fabF [b1095] or fabB [b2323]

17. 3-oxoacyl-[acyl-carrier-protein] reductase (n-C12:0), EC 2.3.1.86, 2.3.1.-, 2.3.1.85, 1.1.1.100
   3-Oxododecanoyl-[acyl-carrier protein] + H+ + NADPH <-> (R)-3-Hydroxydodecanoyl-[acyl-carrier protein] + NADP+  (cytosol)
   Genes: fabG [b1093]

18. 3-hydroxyacyl-[acyl-carrier-protein] dehydratase (n-C12:0), EC 2.3.1.85, 4.2.1.58, 4.2.1.60, 2.3.1.86, 4.2.1.61, 4.2.1.59, 2.3.1.-
   (R)-3-Hydroxydodecanoyl-[acyl-carrier protein] -> H2O + Trans-Dodec-2-enoyl-[acyl-carrier protein]  (cytosol)
   Genes: fabZ [b0180] or fabA [b0954]

19. Enoyl-[acyl-carrier-protein] reductase (NADH) (n-C12:0), EC 2.3.1.-
   H+ + NADH + Trans-Dodec-2-enoyl-[acyl-carrier protein] -> Dodecanoyl-ACP (n-C12:0ACP) + NAD+  (cytosol)
   Genes: fabI [b1288]

20. 3-oxoacyl-[acyl-carrier-protein] synthase (n-C14:0), EC 2.3.1.86
   Dodecanoyl-ACP (n-C12:0ACP) + H+ + Malonyl-[acyl-carrier protein] -> 3-Oxotetradecanoyl-[acyl-carrier protein] + Acyl carrier protein + CO2  (cytosol)
   Genes: fabB [b2323] or fabF [b1095]

21. 3-oxoacyl-[acyl-carrier-protein] reductase (n-C14:0), EC 2.3.1.86, 2.3.1.-, 2.3.1.85, 1.1.1.100
   3-Oxotetradecanoyl-[acyl-carrier protein] + H+ + NADPH <-> (R)-3-Hydroxytetradecanoyl-[acyl-carrier protein] + NADP+  (cytosol)
   Genes: fabG [b1093]

22. 3-hydroxyacyl-[acyl-carrier-protein] dehydratase (n-C14:0), EC 2.3.1.85, 2.3.1.86, 4.2.1.61, 4.2.1.59, 2.3.1.-
   (R)-3-Hydroxytetradecanoyl-[acyl-carrier protein] -> H2O + Trans-Tetradec-2-enoyl-[acyl-carrier protein]  (cytosol)
   Genes: fabA [b0954] or fabZ [b0180]

23. Enoyl-[acyl-carrier-protein] reductase (NADH) (n-C14:0), EC 2.3.1.-
   H+ + NADH + Trans-Tetradec-2-enoyl-[acyl-carrier protein] -> Myristoyl-ACP (n-C14:0ACP) + NAD+  (cytosol)
   Genes: fabI [b1288]

24. 3-oxoacyl-[acyl-carrier-protein] synthase (n-C16:0), EC 2.3.1.86
   H+ + Malonyl-[acyl-carrier protein] + Myristoyl-ACP (n-C14:0ACP) -> 3-Oxohexadecanoyl-[acyl-carrier protein] + Acyl carrier protein + CO2  (cytosol)
   Genes: fabB [b2323] or fabF [b1095]

25. 3-oxoacyl-[acyl-carrier-protein] reductase (n-C16:0), EC 2.3.1.86, 2.3.1.-, 2.3.1.85, 1.1.1.100
   3-Oxohexadecanoyl-[acyl-carrier protein] + H+ + NADPH <-> R-3-hydroxypalmitoyl-[acyl-carrier protein] + NADP+  (cytosol)
   Genes: fabG [b1093]

26. 3-hydroxyacyl-[acyl-carrier-protein] dehydratase (n-C16:0), EC 2.3.1.85, 2.3.1.86, 4.2.1.61, 4.2.1.59, 2.3.1.-
   R-3-hydroxypalmitoyl-[acyl-carrier protein] -> H2O + Trans-Hexadec-2-enoyl-[acyl-carrier protein]  (cytosol)
   Genes: fabA [b0954] or fabZ [b0180]

27. Enoyl-[acyl-carrier-protein] reductase (NADH) (n-C16:0), EC 1.3.1.9
   H+ + NADH + Trans-Hexadec-2-enoyl-[acyl-carrier protein] -> NAD+ + Palmitoyl-ACP (n-C16:0ACP)  (cytosol)
   Genes: fabI [b1288]

28. 3-oxoacyl-[acyl-carrier-protein] synthase (n-C18:0), EC 2.3.1.41
   H+ + Malonyl-[acyl-carrier protein] + Palmitoyl-ACP (n-C16:0ACP) -> 3-Oxooctadecanoyl-[acyl-carrier protein] + Acyl carrier protein + CO2  (cytosol)
   Genes: fabF [b1095] or fabB [b2323]

29. 3-oxoacyl-[acyl-carrier-protein] reductase (n-C18:0), EC 1.1.1.100
   3-Oxooctadecanoyl-[acyl-carrier protein] + H+ + NADPH <-> (R)-3-Hydroxyoctadecanoyl-[acyl-carrier protein] + NADP+  (cytosol)
   Genes: fabG [b1093]

30. 3-hydroxyacyl-[acyl-carrier-protein] dehydratase (n-C18:0), EC 4.2.1.61, 4.2.1.-, 2.3.1.-
   (R)-3-Hydroxyoctadecanoyl-[acyl-carrier protein] -> H2O + Trans-octadec-2-enoyl-[acyl-carrier protein]  (cytosol)
   Genes: fabA [b0954] or fabZ [b0180]

31. Enoyl-[acyl-carrier-protein] reductase (NADH) (n-C18:0), EC 1.3.1.9
   H+ + NADH + Trans-octadec-2-enoyl-[acyl-carrier protein] -> NAD+ + Octadecanoyl-ACP (n-C18:0ACP)  (cytosol)
   Genes: fabI [b1288]

32. Enoyl-[acyl-carrier-protein] reductase (NADPH) (n-C18:0), EC 1.3.1.10
   H+ + NADPH + Trans-octadec-2-enoyl-[acyl-carrier protein] -> NADP+ + Octadecanoyl-ACP (n-C18:0ACP)  (cytosol)
   Genes: fabI [b1288]

33. Acyl-[acyl-carrier-protein] synthetase (n-C14:0), EC 6.2.1.20
   Acyl carrier protein + ATP + Tetradecanoate (n-C14:0) -> AMP + Myristoyl-ACP (n-C14:0ACP) + Diphosphate  (cytosol)
   Genes: acpP [b1094] and aas [b2836]

34. Fatty-acyl-ACP hydrolase, EC 3.1.2.14
   H2O + Myristoyl-ACP (n-C14:0ACP) -> Acyl carrier protein + H+ + Tetradecanoate (n-C14:0)  (cytosol)
   Genes: acpH [b0404]

35. Acyl-[acyl-carrier-protein] synthetase  (n-C14:1), EC 6.2.1.20
   Acyl carrier protein + ATP + Tetradecenoate (n-C14:1) -> AMP + Diphosphate + Cis-tetradec-7-enoyl-[acyl-carrier protein] (n-C14:1)  (cytosol)
   Genes: acpP [b1094] and aas [b2836]

36. 3-oxoacyl-[acyl-carrier-protein] synthase (n-C16:1), EC 2.3.1.41
   H+ + Malonyl-[acyl-carrier protein] + Cis-tetradec-7-enoyl-[acyl-carrier protein] (n-C14:1) -> 3-oxo-cis-palm-9-eoyl-[acyl-carrier protein] + Acyl carrier protein + CO2  (cytosol)
   Genes: fabB [b2323]

37. 3-oxoacyl-[acyl-carrier-protein] reductase (n-C16:1), EC 1.1.1.100
   3-oxo-cis-palm-9-eoyl-[acyl-carrier protein] + H+ + NADPH -> (R)-3-hydroxy-cis-palm-9-eoyl-[acyl-carrier protein] + NADP+  (cytosol)
   Genes: fabG [b1093]

38. 3-hydroxyacyl-[acyl-carrier-protein] dehydratase (n-C16:1), EC 4.2.1.61
   (R)-3-hydroxy-cis-palm-9-eoyl-[acyl-carrier protein] -> H2O + Trans-3-cis-9-palmitoleoyl-[acyl-carrier protein]  (cytosol)
   Genes: fabA [b0954] or fabZ [b0180]

39. Enoyl-[acyl-carrier-protein] reductase (NADH) (n-C16:1), EC 1.3.1.9
   H+ + NADH + Trans-3-cis-9-palmitoleoyl-[acyl-carrier protein] -> Cis-hexadec-9-enoyl-[acyl-carrier protein] (n-C16:1) + NAD+  (cytosol)
   Genes: fabI [b1288]

40. 3-oxoacyl-[acyl-carrier-protein] synthase (n-C18:1), EC 2.3.1.179
   H+ + Cis-hexadec-9-enoyl-[acyl-carrier protein] (n-C16:1) + Malonyl-[acyl-carrier protein] -> 3-oxo-cis-vacc-11-enoyl-[acyl-carrier protein] + Acyl carrier protein + CO2  (cytosol)
   Genes: fabF [b1095]

41. 3-oxoacyl-[acyl-carrier-protein] reductase (n-C18:1), EC 1.1.1.100
   3-oxo-cis-vacc-11-enoyl-[acyl-carrier protein] + H+ + NADPH -> (R)-3-hydroxy-cis-vacc-11-enoyl-[acyl-carrier protein] + NADP+  (cytosol)
   Genes: fabG [b1093]

42. 3-hydroxyacyl-[acyl-carrier-protein] dehydratase (n-C18:1), EC 4.2.1.61
   (R)-3-hydroxy-cis-vacc-11-enoyl-[acyl-carrier protein] -> H2O + Trans-3-cis-11-vacceoyl-[acyl-carrier protein]  (cytosol)
   Genes: fabA [b0954] or fabZ [b0180]

43. Enoyl-[acyl-carrier-protein] reductase (NADH) (n-C18:1), EC 1.3.1.9
   H+ + NADH + Trans-3-cis-11-vacceoyl-[acyl-carrier protein] -> NAD+ + Cis-octadec-11-enoyl-[acyl-carrier protein] (n-C18:1)  (cytosol)
   Genes: fabI [b1288]

44. Enoyl-[acyl-carrier-protein] reductase (NADPH) (n-C18:1), EC 1.3.1.10
   H+ + NADPH + Trans-3-cis-11-vacceoyl-[acyl-carrier protein] -> NADP+ + Cis-octadec-11-enoyl-[acyl-carrier protein] (n-C18:1)  (cytosol)
   Genes: fabI [b1288]

45. Acyl-[acyl-carrier-protein] synthetase  (n-C16:0), EC 6.2.1.20
   Acyl carrier protein + ATP + Hexadecanoate (n-C16:0) -> AMP + Palmitoyl-ACP (n-C16:0ACP) + Diphosphate  (cytosol)
   Genes: acpP [b1094] and aas [b2836]

46. Fatty-acyl-ACP hydrolase, EC 3.1.2.14
   H2O + Palmitoyl-ACP (n-C16:0ACP) -> Acyl carrier protein + H+ + Hexadecanoate (n-C16:0)  (cytosol)
   Genes: acpH [b0404]

47. Acyl-[acyl-carrier-protein] synthetase  (n-C16:1)
   Acyl carrier protein + ATP + Hexadecenoate (n-C16:1) -> AMP + Cis-hexadec-9-enoyl-[acyl-carrier protein] (n-C16:1) + Diphosphate  (cytosol)
   Genes: aas [b2836] and acpP [b1094]

48. Fatty-acyl-ACP hydrolase, EC 3.1.2.14
   H2O + Cis-hexadec-9-enoyl-[acyl-carrier protein] (n-C16:1) -> Acyl carrier protein + H+ + Hexadecenoate (n-C16:1)  (cytosol)
   Genes: acpH [b0404]

49. Acyl-[acyl-carrier-protein] synthetase  (n-C18:1)
   Acyl carrier protein + ATP + Octadecenoate (n-C18:1) -> AMP + Cis-octadec-11-enoyl-[acyl-carrier protein] (n-C18:1) + Diphosphate  (cytosol)
   Genes: acpP [b1094] and aas [b2836]

50. Acyl-[acyl-carrier-protein] synthetase  (n-C18:0), EC 6.2.1.20
   Acyl carrier protein + ATP + Octadecanoate (n-C18:0) -> AMP + Octadecanoyl-ACP (n-C18:0ACP) + Diphosphate  (cytosol)
   Genes: acpP [b1094] and aas [b2836]

51. Acyl-[acyl-carrier-protein] synthetase  (n-C12:0), EC 6.2.1.
   Acyl carrier protein + ATP + Dodecanoate (n-C12:0) -> AMP + Dodecanoyl-ACP (n-C12:0ACP) + Diphosphate  (cytosol)
   Genes: acpP [b1094] and aas [b2836]

52. Fatty-acyl-ACP hydrolase, EC 3.1.2.21
   Dodecanoyl-ACP (n-C12:0ACP) + H2O -> Acyl carrier protein + Dodecanoate (n-C12:0) + H+  (cytosol)
   Genes: acpH [b0404]

53. Acyl-[acyl-carrier-protein] synthetase  (n-C10:0), EC 6.2.1.20
   Acyl carrier protein + ATP + Decanoate (n-C10:0) -> AMP + Decanoyl-ACP (n-C10:0ACP) + Diphosphate  (cytosol)
   Genes: acpP [b1094] and aas [b2836]

54. Fatty-acyl-ACP hydrolase, EC 3.1.2.21
   Decanoyl-ACP (n-C10:0ACP) + H2O -> Acyl carrier protein + Decanoate (n-C10:0) + H+  (cytosol)
   Genes: acpH [b0404]

55. Acyl-[acyl-carrier-protein] synthetase  (n-C8:0), EC 6.2.1.
   Acyl carrier protein + ATP + Octanoate (n-C8:0) -> AMP + Octanoyl-ACP (n-C8:0ACP) + Diphosphate  (cytosol)
   Genes: acpP [b1094] and aas [b2836]

56. Fatty-acyl-ACP hydrolase, EC 3.1.2.21
   H2O + Octanoyl-ACP (n-C8:0ACP) -> Acyl carrier protein + H+ + Octanoate (n-C8:0)  (cytosol)
   Genes: acpH [b0404]

57. Enoyl-[acyl-carrier-protein] reductase (NADPH) (n-C16:1), EC 1.3.1.10
   H+ + NADPH + Trans-3-cis-9-palmitoleoyl-[acyl-carrier protein] -> Cis-hexadec-9-enoyl-[acyl-carrier protein] (n-C16:1) + NADP+  (cytosol)
   Genes: fabI [b1288]

58. Fatty-acyl-ACP hydrolase, EC 3.1.2.14
   H2O + Cis-tetradec-7-enoyl-[acyl-carrier protein] (n-C14:1) -> Acyl carrier protein + H+ + Tetradecenoate (n-C14:1)  (cytosol)
   Genes: acpH [b0404]

59. Enoyl-[acyl-carrier-protein] reductase (NADPH) (n-C16:0), EC 1.3.1.10
   H+ + NADPH + Trans-Hexadec-2-enoyl-[acyl-carrier protein] -> NADP+ + Palmitoyl-ACP (n-C16:0ACP)  (cytosol)
   Genes: fabI [b1288]

60. Enoyl-[acyl-carrier-protein] reductase (NADPH) (n-C14:0), EC 2.3.1.86
   H+ + NADPH + Trans-Tetradec-2-enoyl-[acyl-carrier protein] -> Myristoyl-ACP (n-C14:0ACP) + NADP+  (cytosol)
   Genes: fabI [b1288]

61. Enoyl-[acyl-carrier-protein] reductase (NADPH) (n-C12:0), EC 2.3.1.86
   H+ + NADPH + Trans-Dodec-2-enoyl-[acyl-carrier protein] -> Dodecanoyl-ACP (n-C12:0ACP) + NADP+  (cytosol)
   Genes: fabI [b1288]

62. Enoyl-[acyl-carrier-protein] reductase (NADPH) (n-C10:0), EC 2.3.1.86
   H+ + NADPH + Trans-Dec-2-enoyl-[acyl-carrier protein] -> Decanoyl-ACP (n-C10:0ACP) + NADP+  (cytosol)
   Genes: fabI [b1288]

63. Trans-2-decenoyl-ACP isomerase
   Trans-Dec-2-enoyl-[acyl-carrier protein] <-> Cis-dec-3-enoyl-[acyl-carrier protein] (n-C10:1)  (cytosol)
   Genes: fabA [b0954]

64. 3-oxoacyl-[acyl-carrier-protein] synthase (n-C12:1), EC 2.3.1.41
   Cis-dec-3-enoyl-[acyl-carrier protein] (n-C10:1) + H+ + Malonyl-[acyl-carrier protein] -> 3-oxo-cis-dodec-5-enoyl-[acyl-carrier protein] + Acyl carrier protein + CO2  (cytosol)
   Genes: fabB [b2323]

65. 3-oxoacyl-[acyl-carrier-protein] reductase (n-C12:1), EC 1.1.1.100
   3-oxo-cis-dodec-5-enoyl-[acyl-carrier protein] + H+ + NADPH -> (R)-3-hydroxy-cis-dodec-5-enoyl-[acyl-carrier protein] + NADP+  (cytosol)
   Genes: fabG [b1093]

66. 3-hydroxyacyl-[acyl-carrier-protein] dehydratase (n-C12:1), EC 4.2.1.61
   (R)-3-hydroxy-cis-dodec-5-enoyl-[acyl-carrier protein] -> H2O + Trans-3-cis-5-dodecenoyl-[acyl-carrier protein]  (cytosol)
   Genes: fabA [b0954] or fabZ [b0180]

67. Enoyl-[acyl-carrier-protein] reductase (NADH) (n-C12:1), EC 1.3.1.9
   H+ + NADH + Trans-3-cis-5-dodecenoyl-[acyl-carrier protein] -> Cis-dodec-5-enoyl-[acyl-carrier protein] (n-C12:1) + NAD+  (cytosol)
   Genes: fabI [b1288]

68. 3-oxoacyl-[acyl-carrier-protein] synthase (n-C14:1), EC 2.3.1.41
   Cis-dodec-5-enoyl-[acyl-carrier protein] (n-C12:1) + H+ + Malonyl-[acyl-carrier protein] -> 3-oxo-cis-myristol-7-eoyl-[acyl-carrier protein] + Acyl carrier protein + CO2  (cytosol)
   Genes: fabB [b2323]

69. 3-oxoacyl-[acyl-carrier-protein] reductase (n-C14:1), EC 1.1.1.100
   3-oxo-cis-myristol-7-eoyl-[acyl-carrier protein] + H+ + NADPH -> (R)-3-hydroxy-cis-myristol-7-eoyl-[acyl-carrier protein] + NADP+  (cytosol)
   Genes: fabG [b1093]

70. 3-hydroxyacyl-[acyl-carrier-protein] dehydratase (n-C14:1), EC 4.2.1.61
   (R)-3-hydroxy-cis-myristol-7-eoyl-[acyl-carrier protein] -> H2O + Trans-3-cis-7-myristoleoyl-[acyl-carrier protein]  (cytosol)
   Genes: fabA [b0954] or fabZ [b0180]

71. Enoyl-[acyl-carrier-protein] reductase (NADH) (n-C14:1), EC 1.3.1.9
   H+ + NADH + Trans-3-cis-7-myristoleoyl-[acyl-carrier protein] -> NAD+ + Cis-tetradec-7-enoyl-[acyl-carrier protein] (n-C14:1)  (cytosol)
   Genes: fabI [b1288]

72. Enoyl-[acyl-carrier-protein] reductase (NADPH) (n-C14:1), EC 1.3.1.10
   H+ + NADPH + Trans-3-cis-7-myristoleoyl-[acyl-carrier protein] -> NADP+ + Cis-tetradec-7-enoyl-[acyl-carrier protein] (n-C14:1)  (cytosol)
   Genes: fabI [b1288]

73. Enoyl-[acyl-carrier-protein] reductase (NADPH) (n-C12:1), EC 1.3.1.10
   H+ + NADPH + Trans-3-cis-5-dodecenoyl-[acyl-carrier protein] -> Cis-dodec-5-enoyl-[acyl-carrier protein] (n-C12:1) + NADP+  (cytosol)
   Genes: fabI [b1288]

74. Enoyl-[acyl-carrier-protein] reductase (NADPH) (n-C8:0), EC 2.3.1.86
   H+ + NADPH + Trans-Oct-2-enoyl-[acyl-carrier protein] -> NADP+ + Octanoyl-ACP (n-C8:0ACP)  (cytosol)
   Genes: fabI [b1288]

75. Enoyl-[acyl-carrier-protein] reductase (NADPH) (n-C6:0), EC 2.3.1.86
   H+ + NADPH + Trans-Hex-2-enoyl-[acyl-carrier protein] -> Hexanoyl-ACP (n-C6:0ACP) + NADP+  (cytosol)
   Genes: fabI [b1288]

76. Enoyl-[acyl-carrier-protein] reductase (NADPH) (n-C4:0), EC 2.3.1.86
   But-2-enoyl-[acyl-carrier protein] + H+ + NADPH -> Butyryl-ACP (n-C4:0ACP) + NADP+  (cytosol)
   Genes: fabI [b1288]

77. D-alanine-D-alanine ligase (reversible), EC 6.3.2.4
   2 D-Alanine + ATP <-> ADP + D-Alanyl-D-alanine + H+ + Phosphate  (cytosol)
   Genes: ddlA [b0381] or ddlB [b0092]

78. UDP-N-acetylmuramoyl-L-alanyl-D-glutamyl-meso-2,6-diaminopimeloyl-D-alanyl-D-alanine synthetase, EC 6.3.2.10
   D-Alanyl-D-alanine + ATP + UDP-N-acetylmuramoyl-L-alanyl-D-gamma-glutamyl-meso-2,6-diaminopimelate -> ADP + H+ + Phosphate + UDP-N-acetylmuramoyl-L-alanyl-D-glutamyl-meso-2,6-diaminopimeloyl-D-alanyl-D-alanine  (cytosol)
   Genes: murF [b0086]

79. Phospho-N-acetylmuramoyl-pentapeptide-transferase (meso-2,6-diaminopimelate), EC 2.7.8.13
   Undecaprenyl phosphate + UDP-N-acetylmuramoyl-L-alanyl-D-glutamyl-meso-2,6-diaminopimeloyl-D-alanyl-D-alanine -> Undecaprenyl-diphospho-N-acetylmuramoyl-L-alanyl-D-glutamyl-meso-2,6-diaminopimeloyl-D-alanyl-D-alanine + UMP  (cytosol)
   Genes: mraY [b0087]

80. UDP-N-acetylglucosamine-N-acetylmuramyl-(pentapeptide)pyrophosphoryl-undecaprenol N-acetylglucosamine transferase, EC 2.4.1.227
   UDP-N-acetyl-D-glucosamine + Undecaprenyl-diphospho-N-acetylmuramoyl-L-alanyl-D-glutamyl-meso-2,6-diaminopimeloyl-D-alanyl-D-alanine -> H+ + Undecaprenyl-diphospho-N-acetylmuramoyl-(N-acetylglucosamine)-L-ala-D-glu-meso-2,6-diaminopimeloyl-D-ala-D-ala + UDP  (cytosol)
   Genes: murG [b0090]

81. Undecaprenyl-phosphate glucose phosphotransferase
   Undecaprenyl phosphate + UDPglucose <-> Undecaprenol-diphosphate-glucose + UMP  (cytosol)
   Genes: wcaJ [b2047]

82. Ethanolamine ammonia-lyase, EC 4.3.1.7
   Ethanolamine -> Acetaldehyde + Ammonium  (cytosol)
   Genes: eutB [b2441] and eutC [b2440]

83. Fatty-acid-CoA ligase (decanoate transport via vectoral Co-A coupling)
   ATP [cytosol] + CoA [cytosol] + Decanoate (n-C10:0) [periplasm] + H+ [periplasm] -> AMP [cytosol] + Decanoyl-CoA (n-C10:0CoA) [cytosol] + H+ [cytosol] + Diphosphate [cytosol]
   Genes: fadD [b1805] or fadK [b1701]

84. Fatty-acid-CoA thioesterase (decanoate), EC 3.1.2.2
   Decanoyl-CoA (n-C10:0CoA) + H2O -> CoA + Decanoate (n-C10:0) + H+  (cytosol)
   Genes: tesB [b0452]

85. Fatty-acid-CoA ligase (dodecanoate transport via vectoral Co-A coupling)
   ATP [cytosol] + CoA [cytosol] + Dodecanoate (n-C12:0) [periplasm] + H+ [periplasm] -> AMP [cytosol] + Dodecanoyl-CoA (n-C12:0CoA) [cytosol] + H+ [cytosol] + Diphosphate [cytosol]
   Genes: fadK [b1701] or fadD [b1805]

86. Fatty-acid-CoA thioesterase (dodecanoate), EC 3.1.2.2
   Dodecanoyl-CoA (n-C12:0CoA) + H2O -> CoA + Dodecanoate (n-C12:0) + H+  (cytosol)
   Genes: tesB [b0452]

87. Fatty-acid-CoA ligase (tetradecanoate transport via vectoral Co-A coupling)
   ATP [cytosol] + CoA [cytosol] + H+ [periplasm] + Tetradecanoate (n-C14:0) [periplasm] -> AMP [cytosol] + H+ [cytosol] + Diphosphate [cytosol] + Tetradecanoyl-CoA (n-C14:0CoA) [cytosol]
   Genes: fadK [b1701] or fadD [b1805]

88. Fatty-acid-CoA thioesterase (tetradecanoate), EC 3.1.2.2
   H2O + Tetradecanoyl-CoA (n-C14:0CoA) -> CoA + H+ + Tetradecanoate (n-C14:0)  (cytosol)
   Genes: tesB [b0452]

89. Fatty-acid-CoA ligase (tetradecenoate transport via vectoral Co-A coupling)
   ATP [cytosol] + CoA [cytosol] + H+ [periplasm] + Tetradecenoate (n-C14:1) [periplasm] -> AMP [cytosol] + H+ [cytosol] + Diphosphate [cytosol] + Tetradecenoyl-CoA (n-C14:1CoA) [cytosol]
   Genes: fadK [b1701] or fadD [b1805]

90. Fatty-acid-CoA thioesterase (tetradecenoate)
   H2O + Tetradecenoyl-CoA (n-C14:1CoA) -> CoA + H+ + Tetradecenoate (n-C14:1)  (cytosol)
   Genes: tesB [b0452]

91. Fatty-acid-CoA ligase (hexadecanoate transport via vectoral Co-A coupling)
   ATP [cytosol] + CoA [cytosol] + H+ [periplasm] + Hexadecanoate (n-C16:0) [periplasm] -> AMP [cytosol] + H+ [cytosol] + Palmitoyl-CoA (n-C16:0CoA) [cytosol] + Diphosphate [cytosol]
   Genes: fadK [b1701] or fadD [b1805]

92. Fatty-acid-CoA thioesterase (hexadecanoate), EC 3.1.2.22, 3.1.2.2
   H2O + Palmitoyl-CoA (n-C16:0CoA) -> CoA + H+ + Hexadecanoate (n-C16:0)  (cytosol)
   Genes: tesB [b0452]

93. Fatty-acid-CoA ligase (hexadecenoate transport via vectoral Co-A coupling)
   ATP [cytosol] + CoA [cytosol] + H+ [periplasm] + Hexadecenoate (n-C16:1) [periplasm] -> AMP [cytosol] + H+ [cytosol] + Hexadecenoyl-CoA (n-C16:1CoA) [cytosol] + Diphosphate [cytosol]
   Genes: fadD [b1805] or fadK [b1701]

94. Fatty-acid-CoA thioesterase (hexadecenoate)
   H2O + Hexadecenoyl-CoA (n-C16:1CoA) -> CoA + H+ + Hexadecenoate (n-C16:1)  (cytosol)
   Genes: tesB [b0452]

95. Fatty-acid-CoA ligase (octadecanoate transport via vectoral Co-A coupling)
   ATP [cytosol] + CoA [cytosol] + H+ [periplasm] + Octadecanoate (n-C18:0) [periplasm] -> AMP [cytosol] + H+ [cytosol] + Diphosphate [cytosol] + Stearoyl-CoA (n-C18:0CoA) [cytosol]
   Genes: fadK [b1701] or fadD [b1805]

96. Fatty-acid-CoA thioesterase (octadecanoate), EC 3.1.2.2
   H2O + Stearoyl-CoA (n-C18:0CoA) -> CoA + H+ + Octadecanoate (n-C18:0)  (cytosol)
   Genes: tesB [b0452]

97. Fatty-acid-CoA ligase (octadecenoate transport via vectoral Co-A coupling)
   ATP [cytosol] + CoA [cytosol] + H+ [periplasm] + Octadecenoate (n-C18:1) [periplasm] -> AMP [cytosol] + H+ [cytosol] + Octadecenoyl-CoA (n-C18:1CoA) [cytosol] + Diphosphate [cytosol]
   Genes: fadD [b1805] or fadK [b1701]

98. Fatty-acid-CoA thioesterase (octadecenoate)
   H2O + Octadecenoyl-CoA (n-C18:1CoA) -> CoA + H+ + Octadecenoate (n-C18:1)  (cytosol)
   Genes: tesB [b0452]

99. Fatty-acid-CoA ligase (hexanoate transport via vectoral Co-A coupling)
   ATP [cytosol] + CoA [cytosol] + H+ [periplasm] + Hexanoate (n-C6:0) [periplasm] -> AMP [cytosol] + H+ [cytosol] + Hexanoyl-CoA (n-C6:0CoA) [cytosol] + Diphosphate [cytosol]
   Genes: fadD [b1805] or fadK [b1701]

100. Fatty-acid-CoA thioesterase (hexanoate)
   H2O + Hexanoyl-CoA (n-C6:0CoA) -> CoA + H+ + Hexanoate (n-C6:0)  (cytosol)
   Genes: tesB [b0452]

101. Fatty-acid-CoA ligase (octanoate transport via vectoral Co-A coupling)
   ATP [cytosol] + CoA [cytosol] + H+ [periplasm] + Octanoate (n-C8:0) [periplasm] -> AMP [cytosol] + H+ [cytosol] + Octanoyl-CoA (n-C8:0CoA) [cytosol] + Diphosphate [cytosol]
   Genes: fadD [b1805] or fadK [b1701]

102. Fatty-acid-CoA thioesterase (octanoate)
   H2O + Octanoyl-CoA (n-C8:0CoA) -> CoA + H+ + Octanoate (n-C8:0)  (cytosol)
   Genes: tesB [b0452]

103. Glucosamine-1-phosphate N-acetyltransferase, EC 2.3.1.4, 2.3.1.157
   Acetyl-CoA + D-Glucosamine 1-phosphate -> N-Acetyl-D-glucosamine 1-phosphate + CoA + H+  (cytosol)
   Genes: glmU [b3730]

104. UDP-N-acetylglucosamine diphosphorylase, EC 2.7.7.23
   N-Acetyl-D-glucosamine 1-phosphate + H+ + UTP -> Diphosphate + UDP-N-acetyl-D-glucosamine  (cytosol)
   Genes: glmU [b3730]

105. UDP-N-acetylglucosamine:undecaprenylphosphate N-acetylglucosamine -1-phosphate transferase
   UDP-N-acetyl-D-glucosamine + Undecaprenyl phosphate -> UMP + Undecaprenyl diphospho N-acetyl-glucosamine  (cytosol)
   Genes: wecA [b3784]

106. UDP-N-acetyl-D-mannosaminuronic acid transferase, EC 2.4.1.180
   UDP-N-acetyl-D-mannosaminouronate + Undecaprenyl diphospho N-acetyl-glucosamine -> H+ + UDP + Undecaprenyl-diphospho-N-acetylglucosamine-N-acetylmannosaminuronate  (cytosol)
   Genes: rffM [b3794]

107. DTDP-N-4-acetamido-4,6-dideoxy-D-galactose transferase, EC 2.4.1.325
   DTDP-4-acetamido-4,6-dideoxy-D-galactose + Undecaprenyl-diphospho-N-acetylglucosamine-N-acetylmannosaminuronate -> DTDP + H+ + Undecaprenyl-diphospho N-acetylglucosamine-N-acetylmannosaminuronate-N-acetamido-4,6-dideoxy-D-galactose  (cytosol)
   Genes: wecF [b4481]

108. Poly-?-1,6-N-acetyl-D-glucosamine synthase
   Poly-?-1,6-N-acetyl-D-glucosamine + UDP <-> UDP-N-acetyl-D-glucosamine  (cytosol)
   Genes: pgaD [b1021] and pgaC [b1022]

109. UDP-N-acetylglucosamine 2-epimerase, EC 5.1.3.14
   UDP-N-acetyl-D-glucosamine <-> UDP-N-acetyl-D-mannosamine  (cytosol)
   Genes: wecB [b3786]

110. UDP-N-acetyl-D-mannosamine oxidoreductase, EC 1.1.1.336
   H2O + 2 NAD+ + UDP-N-acetyl-D-mannosamine -> 3 H+ + 2 NADH + UDP-N-acetyl-D-mannosaminouronate  (cytosol)
   Genes: wecC [b3787]

111. UDP-N-acetylglucosamine 1-carboxyvinyltransferase, EC 2.5.1.7
   Phosphoenolpyruvate + UDP-N-acetyl-D-glucosamine -> Phosphate + UDP-N-acetyl-3-O-(1-carboxyvinyl)-D-glucosamine  (cytosol)
   Genes: murA [b3189]

112. UDP-N-acetylenolpyruvoylglucosamine reductase, EC 1.3.1.98
   H+ + NADPH + UDP-N-acetyl-3-O-(1-carboxyvinyl)-D-glucosamine -> NADP+ + UDP-N-acetylmuramate  (cytosol)
   Genes: murB [b3972]

113. UDP-N-acetylmuramoyl-L-alanine synthetase, EC 6.3.2.8
   L-Alanine + ATP + UDP-N-acetylmuramate -> ADP + H+ + Phosphate + UDP-N-acetylmuramoyl-L-alanine  (cytosol)
   Genes: murC [b0091]

114. UDP-N-acetylmuramoyl-L-alanyl-D-glutamate synthetase, EC 6.3.2.9
   ATP + D-Glutamate + UDP-N-acetylmuramoyl-L-alanine -> ADP + H+ + Phosphate + UDP-N-acetylmuramoyl-L-alanyl-D-glutamate  (cytosol)
   Genes: murD [b0088]

115. UDP-N-acetylmuramoyl-L-alanyl-D-glutamyl-meso-2,6-diaminopimelate synthetase, EC 6.3.2.13
   Meso-2,6-Diaminoheptanedioate + ATP + UDP-N-acetylmuramoyl-L-alanyl-D-glutamate -> ADP + H+ + Phosphate + UDP-N-acetylmuramoyl-L-alanyl-D-gamma-glutamyl-meso-2,6-diaminopimelate  (cytosol)
   Genes: murE [b0085]

116. Glucose-1-phosphate thymidylyltransferase, EC 2.7.7.24
   DTTP + D-Glucose 1-phosphate + H+ -> DTDPglucose + Diphosphate  (cytosol)
   Genes: rfbA [b2039] or rffH [b3789]

117. DTDPglucose 4,6-dehydratase, EC 4.2.1.46
   DTDPglucose -> DTDP-4-dehydro-6-deoxy-D-glucose + H2O  (cytosol)
   Genes: rffG [b3788] or rfbB [b2041]

118. DTDP-4-amino-4,6-dideoxy-D-glucose transaminase, EC 2.6.1.59
   DTDP-4-dehydro-6-deoxy-D-glucose + L-Glutamate -> 2-Oxoglutarate + DTDP-4-amino-4,6-dideoxy-D-galactose  (cytosol)
   Genes: wecE [b3791]

119. DTDP-4-amino-4,6-dideoxy-D-glucose acetyltransferase, EC 2.3.1.210
   Acetyl-CoA + DTDP-4-amino-4,6-dideoxy-D-galactose -> CoA + DTDP-4-acetamido-4,6-dideoxy-D-galactose + H+  (cytosol)
   Genes: rffC [b3790]

120. DTDP-4-dehydrorhamnose 3,5-epimerase, EC 5.1.3.13
   DTDP-4-dehydro-6-deoxy-D-glucose -> DTDP-4-dehydro-6-deoxy-L-mannose  (cytosol)
   Genes: rfbC [b2038]

121. DTDP-4-dehydrorhamnose reductase, EC 1.1.1.133
   DTDP-4-dehydro-6-deoxy-L-mannose + H+ + NADPH -> DTDP-L-rhamnose + NADP+  (cytosol)
   Genes: rfbD [b2040]

122. UTP-glucose-1-phosphate uridylyltransferase (irreversible), EC 2.7.7.9, 2.7.7.64
   D-Glucose 1-phosphate + H+ + UTP -> Diphosphate + UDPglucose  (cytosol)
   Genes: galU [b1236]

123. UDPglucose 6-dehydrogenase, EC 1.1.1.22
   H2O + 2 NAD+ + UDPglucose -> 3 H+ + 2 NADH + UDP-D-glucuronate  (cytosol)
   Genes: ugd [b2028]

124. Glutamine-fructose-6-phosphate transaminase, EC 2.6.1.16
   D-Fructose 6-phosphate + L-Glutamine -> D-Glucosamine 6-phosphate + L-Glutamate  (cytosol)
   Genes: glmS [b3729]

125. Phosphoglucosamine mutase, EC 5.4.2.10
   D-Glucosamine 1-phosphate <-> D-Glucosamine 6-phosphate  (cytosol)
   Genes: glmM [b3176]

126. Glutamate racemase, EC 5.1.1.3
   D-Glutamate <-> L-Glutamate  (cytosol)
   Genes: murI [b3967]

127. 5-keto-4-deoxyuronate isomerase
   4-Deoxy-L-threo-5-hexosulose uronate -> 2,5-Diketo-3-deoxy-D-gluconate  (cytosol)
   Genes: kduI [b2843]

128. Myo-inositol 1-phosphatase, EC 3.1.3.25
   H2O + 1D-myo-Inositol 1-phosphate -> Myo-Inositol + Phosphate  (cytosol)
   Genes: suhB [b2533]

129. Undecaprenyl-diphosphatase
   H2O + Undecaprenyl diphosphate -> H+ + Phosphate + Undecaprenyl phosphate  (cytosol)
   Genes: ybjG [b0841] or pgpB [b1278] or bacA [b3057]

130. Undecaprenyl-diphosphatase (periplasm)
   H2O + Undecaprenyl diphosphate -> H+ + Phosphate + Undecaprenyl phosphate  (periplasm)
   Genes: pgpB [b1278] or bacA [b3057] or ybjG [b0841]

131. UDPgalactopyranose mutase, EC 5.4.99.9
   UDPgalactose -> UDP-D-galacto-1,4-furanose  (cytosol)
   Genes: glf [b2036]

132. ?-D-xyloside xylohydrolase
   H2O + Isoprimeverose -> D-Glucose + D-Xylose  (cytosol)
   Genes: yicI [b3656]

133. GDP-4-dehydro-6-deoxy-D-mannose epimerase, EC 5
   GDP-4-dehydro-6-deoxy-D-mannose -> GDP-4-oxo-L-fucose  (cytosol)
   Genes: fcl [b2052]

134. GDP-4-oxo-L-fucose reductase, EC 1.1.1.271
   GDP-4-oxo-L-fucose + H+ + NADPH -> GDP-L-fucose + NADP+  (cytosol)
   Genes: fcl [b2052]

135. GDP-mannose mannosyl hydrolase
   GDP-D-mannose + H2O -> GDP + H+ + D-Mannose  (cytosol)
   Genes: gmm [b2051]

136. GDP-mannose phyrophosphatase, EC 3.6.1.-, 3.6.1.21
   GDP-D-mannose + H2O -> GMP + 2 H+ + D-Mannose 1-phosphate  (cytosol)
   Genes: nudK [b2467]

137. Mannose-1-phosphate guanylyltransferase (GDP), EC 2.7.7.22
   GDP + H+ + D-Mannose 1-phosphate -> GDP-D-mannose + Phosphate  (cytosol)
   Genes: cpsB [b2049]

138. GDP-D-mannose dehydratase, EC 4.2.1.47
   GDP-D-mannose -> GDP-4-dehydro-6-deoxy-D-mannose + H2O  (cytosol)
   Genes: gmd [b2053]

Genes: fabA, fabZ, fabG, fabB, fabF, acpP, aas, wecF, wecA, rffM, ddlA, ddlB, fabI, eutB, eutC, acpH, tesB, fadD, fadK, glmU, rfbA, rffH, galU, fcl, gmm, nudK, glmS, murI, gmd, kduI, cpsB, suhB, mraY, glmM, pgaD, pgaC, rffC, wecE, rfbC, rfbD, rffG, rfbB, murE, wecC, wecB, murA, murG, murD, murC, murB, ybjG, pgpB, bacA, glf, ugd, wcaJ, murF, yicI